sesterfisherol synthase
EC 4.2.3.176
Class: Lyases > Carbon-oxygen lyases > Acting on phosphates
Systematic name: (2E,6E,10E,14E)-geranylfarnesyl-diphosphate diphosphate-lyase (cyclizing, sesterfisherol-forming)
Also called: NfSS

[Reaction]
  (2E,6E,10E,14E)-geranylfarnesyl diphosphate + H2O = sesterfisherol + diphosphate

[Reactions in KEGG]
  all-trans-Pentaprenyl diphosphate + H2O <=> Sesterfisherol + Diphosphate (R11841)

[Substrates]
  (2E,6E,10E,14E)-geranylfarnesyl diphosphate; H2O

[Products]
  sesterfisherol; diphosphate

[Comment]
  Isolated from the fungus Neosartorya fischeri.

[Orthologs]
  sesterfisherol synthase (K23032)

[History]
  EC 4.2.3.176 created 2017

[References]
  Ye Y et al. Genome Mining for Sesterterpenes Using Bifunctional Terpene Synthases Reveals a Unified Intermediate of Di/Sesterterpenes. J Am Chem Soc 137:11846-53 (2015) PMID:26332841
